Pathway figure: Comprehensive overview of extracellular vesicle proteomics in meningioma: future strategy
Paper: Comprehensive overview of extracellular vesicle proteomics in meningioma: future strategy. Rashmi Rana, et al. Mol Biol Rep. 2021 Oct 23 ;48(12):8061-8074. PMC8536918, F1
Text mining of the figure suggests these Homo sapiens genes: EGFR, PTEN, PDK1, SUFU, SMO, APC, CTNNB1, SMAD2, SMAD4, SMAD3

Caption: Signaling pathways: receptor tyrosine kinase, Hedgehog, Notch, WNT and TGF β pathway in meningioma
